# Retrograde endocannabinoid signaling - Homo sapiens (human)
KEGG pathway hsa04723
Organism: Homo sapiens (human) (Eukaryotes > Animals > Mammals > Primates)
Class: Organismal Systems > Nervous system

Endogenous cannabinoids (endocannabinoids) serve as retrograde messengers at synapses in various regions of the brain. The family of endocannabinoids includes at least five derivatives of arachidonic acid; the two best characterized are arachydonoyl ethanolamide (anandamide, AEA) and 2-arachydonoil glycerol (2AG). They are released from postsynaptic neurons upon postsynaptic depolarization and/or receptor activation. The released endocannabinoids then activate the CB1 receptors (CB1R) at presynaptic terminals and suppress the release of inhibitory transmitter GABA (depolarization-induced suppression of inhibition, DSI) or excitatory transmitter glutamate (depolarization-induced suppression of excitation, DSE) by inhibiting Ca2+ channels. Besides the well-known expression of the CB1R in the plasma membrane, this receptor is also present in mitochondrial membranes, where it reduces the mitochondrial respiration and contributes to DSI. Whereas DSI and DSE result in short-term synaptic plasticity, endocannabinoids also mediate long-term synaptic changes (eCB-LTD). Persistent activation of CB1 receptors over a period of minutes triggers eCB-LTD by a RIM1alpha-dependent mechanism.

Interactions and regulation
  Key: -> activation, -| inhibition, => induced expression, =| repressed expression, --- binding, -+- dissociation, ..> indirect effect, -/- lost interaction, ... state change.
  L-Glutamate -> GRIA1 group (GRIA1, GRIA2, GRIA3, GRIA4); GRM1/GRM5
  GRM1/GRM5 -> GNAQ
  GNAQ -> PLCB1 group (PLCB1, PLCB2, PLCB3, PLCB4)
  PLCB1 group -> Diacylglycerol
  Diacylglycerol -> PRKCA/PRKCB/PRKCG
  D-myo-Inositol 1,4,5-trisphosphate -> ITPR1/ITPR2/ITPR3
  Calcium cation -> PRKCA/PRKCB/PRKCG
  2-Arachidonoylglycerol -> CNR1
  CNR1 -> GNB5 group (GNB5, GNAI1, GNAI2, GNAI3, GNAO1, GNB1, GNB2, GNB3, GNG3, GNG4, GNG5, GNG7, GNG10, GNG11, GNGT1, GNGT2, GNG13, GNG2, GNG12, GNB4, GNG8)
  GNB5 group -> KCNJ3 group (KCNJ3, KCNJ5, KCNJ6, KCNJ9); MAPK14 group (MAPK14, MAPK1, MAPK3, MAPK8, MAPK11, MAPK9, MAPK10, MAPK13, MAPK12)
  GNB5 group -| CACNA1A/CACNA1B; ADCY1 group (ADCY1, ADCY2, ADCY3, ADCY5, ADCY6, ADCY7, ADCY8, ADCY9, ADCY4)
  Anandamide -> CNR1
  ADCY1 group -> 3',5'-Cyclic AMP
  3',5'-Cyclic AMP -> PRKACA/PRKACB/PRKACG
  2-Arachidonoylglycerol is linked to CNR1 (relation type not given)
  CNR1 is linked to GNB5 group (relation type not given)
  GNB5 group is linked to ADCY1 group (relation type not given)
  ADCY1 group is linked to 3',5'-Cyclic AMP (relation type not given)
  3',5'-Cyclic AMP is linked to PRKACA/PRKACB/PRKACG (relation type not given)
  PRKACA/PRKACB/PRKACG -| NDUFA11 group (NDUFA11, NDUFS7, NDUFA1, NDUFA2, NDUFA3, COXFA4, NDUFA5, NDUFA6, NDUFA7, NDUFA8, NDUFA9, NDUFA10, NDUFAB1, NDUFB1, NDUFB2, NDUFB3, NDUFB4, NDUFB5, NDUFB6, NDUFB7, NDUFB8, NDUFB9, NDUFB10, NDUFC1, NDUFC2, NDUFS1, NDUFS2, NDUFS3, NDUFV1, NDUFS4, NDUFS5, NDUFS6, NDUFS8, NDUFV2, NDUFV3, NDUFA13, NDUFB11, NDUFA12, COXFA4L2, NDUFC2-KCTD14, 107984365 [NDUFA4], MT-ND1, MT-ND2, MT-ND3, MT-ND4, MT-ND4L, MT-ND5, MT-ND6)
  Anandamide is linked to CNR1 (relation type not given)

Genes
  NDUFC2-KCTD14 (100532726): NDUFC2-KCTD14 readthrough [K03968]
  GNB5 (10681): G protein subunit beta 5 [K04539]
  ADCY1 (107): adenylate cyclase 1 [K08041; EC 4.6.1.1]
  107984365: cytochrome c oxidase subunit NDUFA4-like [K03948]
  ADCY2 (108): adenylate cyclase 2 [K08042; EC 4.6.1.1]
  ADCY3 (109): adenylate cyclase 3 [K08043; EC 4.6.1.1]
  ADCY5 (111): adenylate cyclase 5 [K08045; EC 4.6.1.1]
  ADCY6 (112): adenylate cyclase 6 [K08046; EC 4.6.1.1]
  ADCY7 (113): adenylate cyclase 7 [K08047; EC 4.6.1.1]
  MGLL (11343): monoglyceride lipase [K01054; EC 3.1.1.23]
  ADCY8 (114): adenylate cyclase 8 [K08048; EC 4.6.1.1]
  ADCY9 (115): adenylate cyclase 9 [K08049; EC 4.6.1.1]
  NDUFA11 (126328): NADH:ubiquinone oxidoreductase subunit A11 [K03956]
  CNR1 (1268): cannabinoid receptor 1 [K04277]
  SLC32A1 (140679): solute carrier family 32 member 1 [K15015]
  MAPK14 (1432): mitogen-activated protein kinase 14 [K04441; EC 2.7.11.24]
  ADCY4 (196883): adenylate cyclase 4 [K08044; EC 4.6.1.1]
  GABRR3 (200959): gamma-aminobutyric acid type A receptor subunit rho3 [K05190]
  FAAH (2166): fatty acid amide hydrolase [K15528; EC 3.5.1.99]
  DAGLB (221955): diacylglycerol lipase beta [K13806; EC 3.1.1.116]
  NAPEPLD (222236): N-acyl phosphatidylethanolamine phospholipase D [K13985; EC 3.1.4.54]
  RIMS1 (22999): regulating synaptic membrane exocytosis 1 [K15291]
  PLCB1 (23236): phospholipase C beta 1 [K05858; EC 3.1.4.11]
  SLC17A8 (246213): solute carrier family 17 member 8 [K12302]
  GABRA1 (2554): gamma-aminobutyric acid type A receptor subunit alpha1 [K05175]
  GABRA2 (2555): gamma-aminobutyric acid type A receptor subunit alpha2 [K05175]
  GABRA3 (2556): gamma-aminobutyric acid type A receptor subunit alpha3 [K05175]
  GABRA4 (2557): gamma-aminobutyric acid type A receptor subunit alpha4 [K05175]
  GABRA5 (2558): gamma-aminobutyric acid type A receptor subunit alpha5 [K05175]
  GABRA6 (2559): gamma-aminobutyric acid type A receptor subunit alpha6 [K05175]
  GABRB1 (2560): gamma-aminobutyric acid type A receptor subunit beta1 [K05181]
  GABRB2 (2561): gamma-aminobutyric acid type A receptor subunit beta2 [K05181]
  GABRB3 (2562): gamma-aminobutyric acid type A receptor subunit beta3 [K05181]
  GABRD (2563): gamma-aminobutyric acid type A receptor subunit delta [K05184]
  GABRE (2564): gamma-aminobutyric acid type A receptor subunit epsilon [K05185]
  GABRG1 (2565): gamma-aminobutyric acid type A receptor subunit gamma1 [K05186]
  GABRG2 (2566): gamma-aminobutyric acid type A receptor subunit gamma2 [K05186]
  GABRG3 (2567): gamma-aminobutyric acid type A receptor subunit gamma3 [K05186]
  GABRP (2568): gamma-aminobutyric acid type A receptor subunit pi [K05189]
  GABRR1 (2569): gamma-aminobutyric acid type A receptor subunit rho1 [K05190]
  GABRR2 (2570): gamma-aminobutyric acid type A receptor subunit rho2 [K05190]
  GNAI1 (2770): G protein subunit alpha i1 [K04630]
  GNAI2 (2771): G protein subunit alpha i2 [K04630]
  GNAI3 (2773): G protein subunit alpha i3 [K04630]
  GNAO1 (2775): G protein subunit alpha o1 [K04534]
  GNAQ (2776): G protein subunit alpha q [K04634]
  GNB1 (2782): G protein subunit beta 1 [K04536]
  GNB2 (2783): G protein subunit beta 2 [K04537]
  GNB3 (2784): G protein subunit beta 3 [K07825]
  GNG3 (2785): G protein subunit gamma 3 [K04540]
  GNG4 (2786): G protein subunit gamma 4 [K04541]
  GNG5 (2787): G protein subunit gamma 5 [K04542]
  GNG7 (2788): G protein subunit gamma 7 [K04543]
  GNG10 (2790): G protein subunit gamma 10 [K04545]
  GNG11 (2791): G protein subunit gamma 11 [K04546]
  GNGT1 (2792): G protein subunit gamma transducin 1 [K04548]
  GNGT2 (2793): G protein subunit gamma transducin 2 [K04549]
  GRIA1 (2890): glutamate ionotropic receptor AMPA type subunit 1 [K05197]
  GRIA2 (2891): glutamate ionotropic receptor AMPA type subunit 2 [K05198]
  GRIA3 (2892): glutamate ionotropic receptor AMPA type subunit 3 [K05199]
  GRIA4 (2893): glutamate ionotropic receptor AMPA type subunit 4 [K05200]
  GRM1 (2911): glutamate metabotropic receptor 1 [K04603]
  GRM5 (2915): glutamate metabotropic receptor 5 [K04604]
  ITPR1 (3708): inositol 1,4,5-trisphosphate receptor type 1 [K04958]
  ITPR2 (3709): inositol 1,4,5-trisphosphate receptor type 2 [K04959]
  ITPR3 (3710): inositol 1,4,5-trisphosphate receptor type 3 [K04960]
  NDUFS7 (374291): NADH:ubiquinone oxidoreductase core subunit S7 [K03940; EC 7.1.1.2]
  KCNJ3 (3760): potassium inwardly rectifying channel subfamily J member 3 [K04997]
  KCNJ5 (3762): potassium inwardly rectifying channel subfamily J member 5 [K04999]
  KCNJ6 (3763): potassium inwardly rectifying channel subfamily J member 6 [K05000]
  KCNJ9 (3765): potassium inwardly rectifying channel subfamily J member 9 [K05002]
  MT-ND1 (4535): NADH dehydrogenase subunit 1 [K03878; EC 7.1.1.2]
  MT-ND2 (4536): NADH dehydrogenase subunit 2 [K03879; EC 7.1.1.2]
  MT-ND3 (4537): NADH dehydrogenase subunit 3 [K03880; EC 7.1.1.2]
  MT-ND4 (4538): NADH dehydrogenase subunit 4 [K03881; EC 7.1.1.2]
  MT-ND4L (4539): NADH dehydrogenase subunit 4L [K03882; EC 7.1.1.2]
  MT-ND5 (4540): NADH dehydrogenase subunit 5 [K03883; EC 7.1.1.2]
  MT-ND6 (4541): NADH dehydrogenase subunit 6 [K03884; EC 7.1.1.2]
  NDUFA1 (4694): NADH:ubiquinone oxidoreductase subunit A1 [K03945]
  NDUFA2 (4695): NADH:ubiquinone oxidoreductase subunit A2 [K03946]
  NDUFA3 (4696): NADH:ubiquinone oxidoreductase subunit A3 [K03947]
  COXFA4 (4697): cytochrome c oxidase associated subunit FA4 [K03948]
  NDUFA5 (4698): NADH:ubiquinone oxidoreductase subunit A5 [K03949]
  NDUFA6 (4700): NADH:ubiquinone oxidoreductase subunit A6 [K03950]
  NDUFA7 (4701): NADH:ubiquinone oxidoreductase subunit A7 [K03951]
  NDUFA8 (4702): NADH:ubiquinone oxidoreductase subunit A8 [K03952]
  NDUFA9 (4704): NADH:ubiquinone oxidoreductase subunit A9 [K03953]
  NDUFA10 (4705): NADH:ubiquinone oxidoreductase subunit A10 [K03954]
  NDUFAB1 (4706): NADH:ubiquinone oxidoreductase subunit AB1 [K03955]
  NDUFB1 (4707): NADH:ubiquinone oxidoreductase subunit B1 [K03957]
  NDUFB2 (4708): NADH:ubiquinone oxidoreductase subunit B2 [K03958]
  NDUFB3 (4709): NADH:ubiquinone oxidoreductase subunit B3 [K03959]
  NDUFB4 (4710): NADH:ubiquinone oxidoreductase subunit B4 [K03960]
  NDUFB5 (4711): NADH:ubiquinone oxidoreductase subunit B5 [K03961]
  NDUFB6 (4712): NADH:ubiquinone oxidoreductase subunit B6 [K03962]
  NDUFB7 (4713): NADH:ubiquinone oxidoreductase subunit B7 [K03963]
  NDUFB8 (4714): NADH:ubiquinone oxidoreductase subunit B8 [K03964]
  NDUFB9 (4715): NADH:ubiquinone oxidoreductase subunit B9 [K03965]
  NDUFB10 (4716): NADH:ubiquinone oxidoreductase subunit B10 [K03966]
  NDUFC1 (4717): NADH:ubiquinone oxidoreductase subunit C1 [K03967]
  NDUFC2 (4718): NADH:ubiquinone oxidoreductase subunit C2 [K03968]
  NDUFS1 (4719): NADH:ubiquinone oxidoreductase core subunit S1 [K03934; EC 7.1.1.2]
  NDUFS2 (4720): NADH:ubiquinone oxidoreductase core subunit S2 [K03935; EC 7.1.1.2]
  NDUFS3 (4722): NADH:ubiquinone oxidoreductase core subunit S3 [K03936; EC 7.1.1.2]
  NDUFV1 (4723): NADH:ubiquinone oxidoreductase core subunit V1 [K03942; EC 7.1.1.2]
  NDUFS4 (4724): NADH:ubiquinone oxidoreductase subunit S4 [K03937]
  NDUFS5 (4725): NADH:ubiquinone oxidoreductase subunit S5 [K03938]
  NDUFS6 (4726): NADH:ubiquinone oxidoreductase subunit S6 [K03939]
  NDUFS8 (4728): NADH:ubiquinone oxidoreductase core subunit S8 [K03941; EC 7.1.1.2]
  NDUFV2 (4729): NADH:ubiquinone oxidoreductase core subunit V2 [K03943; EC 7.1.1.2]
  NDUFV3 (4731): NADH:ubiquinone oxidoreductase subunit V3 [K03944]
  NDUFA13 (51079): NADH:ubiquinone oxidoreductase subunit A13 [K11353]
  GNG13 (51764): G protein subunit gamma 13 [K04547]
  PLCB2 (5330): phospholipase C beta 2 [K05858; EC 3.1.4.11]
  PLCB3 (5331): phospholipase C beta 3 [K05858; EC 3.1.4.11]
  PLCB4 (5332): phospholipase C beta 4 [K05858; EC 3.1.4.11]
  GNG2 (54331): G protein subunit gamma 2 [K07826]
  NDUFB11 (54539): NADH:ubiquinone oxidoreductase subunit B11 [K11351]
  PRKACA (5566): protein kinase cAMP-activated catalytic subunit alpha [K04345; EC 2.7.11.11]
  PRKACB (5567): protein kinase cAMP-activated catalytic subunit beta [K04345; EC 2.7.11.11]
  PRKACG (5568): protein kinase cAMP-activated catalytic subunit gamma [K04345; EC 2.7.11.11]
  PRKCA (5578): protein kinase C alpha [K02677; EC 2.7.11.13]
  PRKCB (5579): protein kinase C beta [K02677, K19662; EC 2.7.11.13, 2.7.11.13]
  PRKCG (5582): protein kinase C gamma [K02677, K19663; EC 2.7.11.13, 2.7.11.13]
  GABRQ (55879): gamma-aminobutyric acid type A receptor subunit theta [K05192]
  MAPK1 (5594): mitogen-activated protein kinase 1 [K04371; EC 2.7.11.24]
  MAPK3 (5595): mitogen-activated protein kinase 3 [K04371; EC 2.7.11.24]
  NDUFA12 (55967): NADH:ubiquinone oxidoreductase subunit A12 [K11352]
  GNG12 (55970): G protein subunit gamma 12 [K04347]
  MAPK8 (5599): mitogen-activated protein kinase 8 [K04440; EC 2.7.11.24]
  MAPK11 (5600): mitogen-activated protein kinase 11 [K04441; EC 2.7.11.24]
  MAPK9 (5601): mitogen-activated protein kinase 9 [K04440; EC 2.7.11.24]
  MAPK10 (5602): mitogen-activated protein kinase 10 [K04440; EC 2.7.11.24]
  MAPK13 (5603): mitogen-activated protein kinase 13 [K04441; EC 2.7.11.24]
  COXFA4L2 (56901): cytochrome c oxidase hypoxia associated subunit FA4L2 [K03948]
  SLC17A7 (57030): solute carrier family 17 member 7 [K12302]
  SLC17A6 (57084): solute carrier family 17 member 6 [K12302]
  ABHD6 (57406): abhydrolase domain containing 6, acylglycerol lipase [K13700; EC 3.1.1.23]
  PTGS2 (5743): prostaglandin-endoperoxide synthase 2 [K11987; EC 1.14.99.1]
  GNB4 (59345): G protein subunit beta 4 [K04538]
  MAPK12 (6300): mitogen-activated protein kinase 12 [K04441; EC 2.7.11.24]
  DAGLA (747): diacylglycerol lipase alpha [K13806; EC 3.1.1.116]
  CACNA1A (773): calcium voltage-gated channel subunit alpha1 A [K04344]
  CACNA1B (774): calcium voltage-gated channel subunit alpha1 B [K04849]
  CACNA1C (775): calcium voltage-gated channel subunit alpha1 C [K04850]
  CACNA1D (776): calcium voltage-gated channel subunit alpha1 D [K04851]
  CACNA1F (778): calcium voltage-gated channel subunit alpha1 F [K04853]
  CACNA1S (779): calcium voltage-gated channel subunit alpha1 S [K04857]
  GNG8 (94235): G protein subunit gamma 8 [K04544]

Compounds on the reference map, across all species
L-Glutamate; Calcium cation; Glycerol; Phosphatidylcholine; Diacylglycerol; Ethanolamine; Arachidonate; Potassium cation; 4-Aminobutanoate; Phosphatidylethanolamine; Prostaglandin H2; 3',5'-Cyclic AMP; alpha,alpha'-Trehalose 6-phosphate; D-myo-Inositol 1,4,5-trisphosphate; Sodium cation; Anandamide; 2-Arachidonoylglycerol; N-Arachidonoyl-phosphatidylethanolamine; Phospho-anandamide

Drugs
  Levonantradol hydrochloride (USAN); Nantradol hydrochloride (USAN); Rimonabant (JAN/USAN/INN); Nimacimab (USAN); Alogabat (USAN); Irafamdastat (USAN)

Related pathways
  Oxidative phosphorylation; Calcium signaling pathway; Synaptic vesicle cycle; Glutamatergic synapse; GABAergic synapse

References
  Hashimotodani Y et al. Ca(2+)-assisted receptor-driven endocannabinoid release: mechanisms that associate presynaptic and postsynaptic activities. Curr Opin Neurobiol 17:360-5 (2007) doi:10.1016/j.conb.2007.03.012
  Ohno-Shosaku T et al. Endocannabinoids and retrograde modulation of synaptic transmission. Neuroscientist 18:119-32 (2012) doi:10.1177/1073858410397377
  Basavarajappa BS. Neuropharmacology of the endocannabinoid signaling system-molecular mechanisms, biological actions and synaptic plasticity. Curr Neuropharmacol 5:81-97 (2007) doi:10.2174/157015907780866910
  Pacher P et al. The endocannabinoid system as an emerging target of pharmacotherapy. Pharmacol Rev 58:389-462 (2006) doi:10.1124/pr.58.3.2
  Di Marzo V et al. The endocannabinoid system and its therapeutic exploitation. Nat Rev Drug Discov 3:771-84 (2004) doi:10.1038/nrd1495
  Hashimotodani Y et al. Endocannabinoids and synaptic function in the CNS. Neuroscientist 13:127-37 (2007) doi:10.1177/1073858406296716
  Kano M et al. Endocannabinoid-mediated control of synaptic transmission. Physiol Rev 89:309-80 (2009) doi:10.1152/physrev.00019.2008
  Regehr WG et al. Activity-dependent regulation of synapses by retrograde messengers. Neuron 63:154-70 (2009) doi:10.1016/j.neuron.2009.06.021
  Benarroch E. Endocannabinoids in basal ganglia circuits: implications for Parkinson disease. Neurology 69:306-9 (2007) doi:10.1212/01.wnl.0000267407.79757.75
  Ohno-Shosaku T et al. Calcium signaling and synaptic modulation: regulation of endocannabinoid-mediated synaptic modulation by calcium. Cell Calcium 38:369-74 (2005) doi:10.1016/j.ceca.2005.06.014
  Harkany T et al. Wiring and firing neuronal networks: endocannabinoids take center stage. Curr Opin Neurobiol 18:338-45 (2008) doi:10.1016/j.conb.2008.08.007
  Hosking RD and Zajicek JP. Therapeutic potential of cannabis in pain medicine. Br J Anaesth 101:59-68 (2008) doi:10.1093/bja/aen119
  Di Marzo V. Endocannabinoid signaling in the brain: biosynthetic mechanisms in the limelight. Nat Neurosci 14:9-15 (2011) doi:10.1038/nn.2720
  McPartland JM. The endocannabinoid system: an osteopathic perspective. J Am Osteopath Assoc 108:586-600 (2008) doi:10.7556/jaoa.2008.108.10.586
  Chevaleyre V et al. Endocannabinoid-mediated long-term plasticity requires cAMP/PKA signaling and RIM1alpha. Neuron 54:801-12 (2007) doi:10.1016/j.neuron.2007.05.020
  Lafourcade CA. Presynaptic mechanisms of endocannabinoid-mediated long-term depression in the hippocampus. J Neurophysiol 102:2009-12 (2009) doi:10.1152/jn.00441.2009
  Ueda N et al. Biosynthesis and degradation of the endocannabinoid 2-arachidonoylglycerol. Biofactors 37:1-7 (2011) doi:10.1002/biof.131
  Guo J and Ikeda SR. Endocannabinoids modulate N-type calcium channels and G-protein-coupled inwardly rectifying potassium channels via CB1 cannabinoid receptors heterologously expressed in mammalian neurons. Mol Pharmacol 65:665-74 (2004) doi:10.1124/mol.65.3.665
  Benard G et al. Mitochondrial CB(1) receptors regulate neuronal energy metabolism. Nat Neurosci 15:558-64 (2012) doi:10.1038/nn.3053
  Busquets-Garcia A et al. Dissecting the cannabinergic control of behavior: The where matters. Bioessays 37:1215-25 (2015) doi:10.1002/bies.201500046
  Harkany T and Horvath TL. (S)Pot on Mitochondria: Cannabinoids Disrupt Cellular Respiration to Limit Neuronal Activity. Cell Metab 25:8-10 (2017) doi:10.1016/j.cmet.2016.12.020
  Alger BE and Tang AH. Do cannabinoids reduce brain power? Nat Neurosci 15:499-501 (2012) doi:10.1038/nn.3072
